D-Raffinose pentahydrate (cpd30716) in ModelSEED biochemistry

Synonyms: D(+)-Raffinose pentahydrate

Formed in:
- D-Raffinose pentahydrate [inside] <=> D-Raffinose pentahydrate [outside] (rxn39142)